Pathway figure: The HPV-16 E5 protein represses expression of stress pathway genes XBP-1 and COX-2 in genital keratinocytes
Paper: The HPV-16 E5 protein represses expression of stress pathway genes XBP-1 and COX-2 in genital keratinocytes. Sawali R. Sudarshan, et al. Biochem Biophys Res Commun. ;399(4):617-622. PMC2934880, F4

Caption: Occasionally, cells are exposed to various environmental conditions that result in a disruption of ER function and buildup of unfolded proteins. The ER stress response, or unfolded protein response, is the cell’s reaction to such insults. For a non-lytic virus, cell survival is essential for viral replication. It is possible that viral proteins may attempt to curb their own stimulation of such a host response, inducing one arm of the ER stress response while simultaneously suppressing another. E6 and E7 induce XBP-1, but are able to suppress COX-2. E5 alone in keratinocytes is able to suppress IRE1a, XBP-1, and COX-2. Together, E5, E6, and E7 exhibit an additive effect on COX-2 suppression.
